Enzyme: S2P endopeptidase
EC 3.4.24.85
Class: Hydrolases > Acting on peptide bonds (peptidases) > Metalloendopeptidases

Reaction:
- Cleaves several transcription factors that are type-2 transmembrane proteins within membrane-spanning domains. Known substrates include sterol regulatory element-binding protein (SREBP) -1, SREBP-2 and forms of the transcriptional activator ATF6. SREBP-2 is cleaved at the site DRSRILL483!CVLTFLCLSFNPLTSLLQWGGA, in which the membrane-spanning segment is underlined. The residues NP (bold), 11 residues distal to the site of cleavage in the membrane-spanning domain, are important for cleavage by S2P endopeptidase. Replacement of either of these residues does not prevent cleavage, but there is no cleavage if both of these residues are replaced.

Comment:
- Type example of peptidase family M50. The transcription factors SREBP-1 and -2 are synthesized as precursor proteins that are attached to the membranes of the endoplasmic reticulum and two cleavages are needed to release the active factor so that it can move to the nucleus. This enzyme cleaves the second of these, and is thus the "site 2 protease", S2P.

Orthologs:
- S2P endopeptidase (MBTPS2, K07765): human MBTPS2; Arabidopsis AT4G20310

History:
- EC 3.4.24.85 created 2003

References:
- Brown MS et al. Regulated intramembrane proteolysis: a control mechanism conserved from bacteria to humans. Cell 100:391-8 (2000) PMID:10693756
